CDC42 GTPase cycle

Organism: Homo sapiens
Source: Reactome R-HSA-9013148

This pathway catalogues CDC42 guanine nucleotide exchange factors (GEFs), GTPase activator proteins (GAPs), GDP dissociation inhibitors (GDIs) and CDC42 effectors. CDC42 is one of the three best characterized RHO GTPases, the other two being RHOA and RAC1. By regulating the cytoskeleton, CDC42 regulates cell polarity across different species, from yeast to humans (Pichaud et al. 2019, Woods and Lew 2019). CDC42 is an essential regulator of polarized morphogenesis in epithelial cells, where it coordinates formation of the apical membrane and lumen formation, as well as junction maturation (Pichaud et al. 2019). CDC42 plays a role in cell-to-cell adhesion and cell cycle regulation (Xiao et al. 2018). CDC42 takes part in the regulation of membrane trafficking. Dysfunction of several CDC42-specific GEFs has been shown to impair intracellular trafficking (Egorov and Polishchuk 2017). CDC42 participates in insulin synthesis and secretion and contributes to the pathogenesis of insulin resistance and diabetic nephropathy (Huang et al. 2019). CDC42 is often dysregulated in cancer because a number of GEFs and GEF activators that act upstream of RAC1 and CDC42 are known oncogenes (Aguilar et al. 2017; Maldonado et al. 2018; Zhang et al. 2019; Maldonado et al. 2020). CDC4 promotes cancer cell proliferation, survival, invasion, migration and metastasis (Xiao et al. 2018), especially under hyperglycemia (Huang et al. 2019).
Evidence (PubMed): 30754684, 30621321, 28571533, 28029388, 28350208, 23406282, 29596304, 32322580, 31113848, 29858187

Part of: RHO GTPase cycle

Steps, following the curated links (steps without a link are placed after those that make their inputs):

1. CDC42 GEFs activate CDC42
Reaction: GTP [cytosol] + CDC42:GDP [plasma membrane] -> CDC42-GTP [plasma membrane] + GDP [cytosol]
Catalyst: CDC42 GEFs [cytosol], guanyl-nucleotide exchange factor activity
The following guanine nucleotide exchange factors (GEFs) were shown to bind CDC42 and catalyze GDP to GTP exchange on CDC42, resulting in formation of the active CDC42:GTP complex (the high throughput study by Bagci et al. 2020 examined binding of GEFs to inactive CDC42 mutants without testing for CDC42-directed GEF activity and is cited as supporting evidence):
ARHGEF4 (also known as Asef) (Itoh et al. 2008; Anderson and Hamann 2012; Gotthardt and Ahmadian 2007; Jaiswal et al. 2013; Müller et al. 2020)
ARHGEF9 (also known as hPEM2) (Reid et al. 1999; Jaiswal et al. 2013; Müller et al. 2020)
ARHGEF15 (Fukushima et al. 2016; Müller et al. 2020)
DEF6 (Mavrakis et al. 2004)
DNMBP (also known as Tuba) (Salazar et al. 2003; Jaiswal et al. 2013; Müller et al. 2020; supported by Bagci et al. 2020)
FGD1 (Olson et al. 1996; Müller et al. 2020)
FGD2 (Huber et al. 2008; Müller et al. 2020)
FGD3 (Hayakawa et al. 2008; Müller et al. 2020)
FGD4 (Umikawa et al. 1999; Müller et al. 2020)
MCF2 (Ueda et al. 2004; Jaiswal et al. 2013; Müller et al. 2020)
MCF2L (Ueda et al. 2004; Whitehead et al. 1999; Jaiswal et al. 2013; Müller et al. 2020; supported by Bagci et al. 2020)
PLEKHG1 (Abiko et al. 2015; Müller et al. 2020; supported by Bagci et al. 2020)
PLEKHG3 (Nguyen et al. 2016; Müller et al. 2020; supported by Bagci et al. 2020)
PLEKHG4 (Gupta et al. 2013; Müller et al. 2020; supported by Bagci et al. 2020)
PLEKHG4B (Müller et al. 2020)
SPATA13 (Hamann et al. 2007; Kawasaki et al. 2007; Bristow et al. 2009; Müller et al. 2020)
The following GEFs; annotated as CDC42 candidate GEFs; were shown to activate CDC42 by some but not all studies (the high throughput study by Bagci et al. 2020 examined binding of GEFs to inactive CDC42 mutants without testing for CDC42-directed GEF activity and is cited as supporting evidence):
ABR (Chuang et al. 1995: CDC42-directed GEF activity; Müller et al. 2020: no CDC42-directed GEF activity)
ARHGEF5 (Xie et al. 2005: CDC42 directed GEF activity; Müller et al. 2020: no CDC42 directed GEF activity; Bagci et al. 2020: no binding to inactive CDC42)
ARHGEF6 (also known as alphaPIX or KIAA006) (Manser et al. 1998, Ramakers et al. 2012, Meseke et al. 2013: CDC42-directed GEF activity; Müller et al. 2020: no CDC42 directed GEF activity)
ARHGEF10 (Müller et al. 2020: CDC42 directed GEF activity; Mohl et al. 2006: no CDC42-directed GEF activity)
ARHGEF11 (Bagci et al. 2020: binding to inactive CDC42; Rümenapp et al. 1999, Jaiswal et al. 2011, Jaiswal et al. 2013, Müller et al. 2020: no CDC42 directed GEF activity)
ARHGEF12 (Bagci et al. 2020: binding to inactive CDC42; Reuther et al. 2001, Jaiswal et al. 2011, Jaiswal et al. 2013, Müller et al. 2020: no CDC42 directed GEF activity)
ARHGEF16 (Bagci et al. 2020: binding to inactive CDC42; Hiramoto Yamaki et al. 2010, Müller et al. 2020: no CDC42 directed GEF activity)
ARHGEF19 (Wang et al. 2004: CDC42-directed GEF activity; Müller et al. 2020: no CDC42-directed GEF activity)
ARHGEF25 (Guo et al. 2003: CDC42-directed GEF activity; Müller et al. 2020: no CDC42-directed GEF activity)
ARHGEF26 (Müller et al. 2020: CDC42 directed GEF activity; Bagci et al. 2020: binding to inactive CDC42; Ellerbroek et al. 2004: no CDC42 directed GEF activity)
BCR (Chuang et al. 1995; Korus et al. 2002: CDC42 directed GEF activity; Müller et al. 2020: no CDC42 directed GEF activity; Bagci et al. 2020: no binding to inactive CDC42)
DOCK6 (Miyamoto et al. 2007: CDC42 directed GEF activity; Müller et al. 2020: no CDC42 directed GEF activity; Bagci et al. 2020: no binding to inactive CDC42)
DOCK7 (Kukimoto Niino et al. 2019, Wilkes et al. 2014, Zhou et al. 2013, Yamauchi et al. 2008: CDC42-directed GEF activity; Müller et al. 2020: no CDC42-directed GEF activity; Bagci et al. 2020: no binding to inactive CDC42)
DOCK8 (Ruusala and Aspenstrom 2004, Harada et al. 2012, Martins et al. 2016, Xu et al. 2017: CDC42-directed GEF activity; Bagci et al. 2020: binding to inactive CDC42; Müller et al. 2020: no CDC42-directed GEF activity)
DOCK9 (also known as Zizimin1) (Meller et al. 2002, Cote and Vuori 2002, Kulkarni et al. 2011: CDC42-directed GEF activity; Bagci et al. 2020: binding to inactive CDC42; Müller et al. 2020: no CDC42-directed GEF activity)
DOCK10 (Gadea et al. 2008, Ruiz Lafuente et al. 2015: CDC42-directed GEF activity; Bagci et al. 2020: binding to inactive CDC42; Müller et al. 2020: no CDC42-directed GEF activity)
DOCK11 (Lin et al. 2006: CDC42-directed GEF activity; Bagci et al. 2020: binding to inactive CDC42; Müller et al. 2020: no CDC42-directed GEF activity)
ECT2 (Tatsumoto et al. 1999, Fortin et al. 2012: CDC42 directed GEF activity; Müller et al. 2020: no CDC42 directed GEF activity; Bagci et al. 2020: no binding to inactive CDC42)
FARP1 (Amado Azevedo et al. 2017: CDC42 directed GEF activity; Müller et al. 2020: no CDC42 directed GEF activity; Bagci et al. 2020: no binding to inactive CDC42)
GNA13 (Yan et al. 2015: GNA13 increases the amount of GTP-bound CDC42, but the evidence for direct effect is lacking)
ITSN1 (Hussain et al. 2001, Jaiswal et al. 2013: CDC42-directed GEF activity; Müller et al. 2020: no CDC42-directed GEF activity)
NGEF (Zhang et al. 2007: CDC42 directed GEF activity; Müller et al. 2020: no CDC42 directed GEF activity; Bagci et al. 2020: no binding to inactive CDC42)
PLEKHG2 (Ueda et al. 2008: CDC42-directed GEF activity; Bagci et al. 2020: binding to inactive CDC42; Müller et al. 2020: no CDC42-directed GEF activity)
PREX1 (Jaiswal et al. 2013: CDC42 directed GEF activity; Marei et al. 2016, Müller et al. 2020: no CDC42 directed GEF activity)
PREX2 (Müller et al. 2020: CDC42-directed GEF activity; Joseph and Norris 2005: no CDC42-directed GEF activity)
RASGRF2 (Müller et al. 2020: CDC42-directed GEF activity; Calvo et al. 2011: no CDC42-directed GEF activity)
TIAM1 (Michiels et al. 1995: CDC42 directed GEF activity; Itoh et al. 2008, Jaiswal et al. 2013, Müller et al. 2020: no CDC42 directed GEF activity; Bagci et al. 2020: no binding to inactive CDC42)
TRIO (Peurois et al. 2017, Fortin et al. 2012, Jaiswal et al. 2013: CDC42 directed GEF activity, the presence of membrane may be necessary; Debant et al. 1996: no CDC42-directed GEF activity of either the N-terminal GEF1 domain or the C-terminal GEF2 domain of TRIO in vitro; Müller et al. 2020: no CDC42 directed GEF activity of the full-length TRIO; Bagci et al. 2020: no binding of full-length TRIO to inactive CDC42)
VAV2 (Itoh et al. 2008, Aoki et al. 2005, Heo et al. 2005, Jaiswal et al. 2013: CDC42-directed GEF activity; Bagci et al. 2020: binding to inactive CDC42; Müller et al. 2020: no CDC42 directed GEF activity)
VAV3 (Sachdev et al. 2002; Aoki et al. 2005: CDC42 directed GEF activity; Movilla and Bustelo 1999, Müller et al. 2020: no CDC42 directed GEF activity)
The following GEFs do not act on CDC42 or were shown to not bind to inactive CDC42 mutant in the high throughput screen by Bagci et al. 2020):
AKAP13 (Zheng et al. 1995; Müller et al. 2020; Bagci et al. 2020: no binding to inactive CDC42)
ALS2 (Müller et al. 2020)
ARHGEF1 (Hart et al. 1996; Jaiswal et al. 2013; Jaiswal et al. 2011; Müller et al. 2020; Bagci et al. 2020: no binding to inactive CDC42)
ARHGEF2 (Krendel et al. 2002; Müller et al. 2020; Bagci et al. 2020: no binding to inactive CDC42)
ARHGEF3 (Arthur et al. 2002; Müller et al. 2020)
ARHGEF7 (Manser et al. 1998; Müller et al. 2020; Bagci et al. 2020: no binding to inactive CDC42)
ARHGEF10L (Winkler et al. 2005; Müller et al. 2020)
ARHGEF17 (Rümenapp et al. 2002; Müller et al. 2020; Bagci et al. 2020: no binding to inactive CDC42)
ARHGEF18 (Niu et al. 2003; Blomquist et al. 2000; Müller et al. 2020)
ARHGEF28 (van Horck et al. 2001; Jaiswal et al. 2011; Jaiswal et al. 2013; Müller et al. 2020)
ARHGEF39 (Müller et al. 2020)
ARHGEF40 (Curtis et al. 2004; Müller et al. 2020; Bagci et al. 2020: no binding to inactive CDC42)
DOCK1 (Cote and Vuori 2002; Müller et al. 2020; Bagci et al. 2020: no binding to inactive CDC42)
DOCK2 (Kulkarni et al. 2011; Kwofie and Skowronski 2008; Müller et al. 2020)
DOCK3 (Kwofie and Skowronski 2008; Müller et al. 2020)
DOCK4 (Kwofie and Skowronski 2008; Abraham et al. 2015; Müller et al. 2020; Bagci et al. 2020: no binding to inactive CDC42)
DOCK5 (Vives et al. 2011; Müller et al. 2020; Bagci et al. 2020: no binding to inactive CDC42)
ECT2L (Müller et al. 2020)
FARP2 (Kubo et al. 2002; Müller et al. 2020)
FGD5 (Müller et al. 2020)
FGD6 (Müller et al. 2020)
ITSN2 (Müller et al. 2020)
KALRN (Penzes et al. 2001; Müller et al. 2020)
MCF2L2 (Müller et al. 2020)
NET1 (Alberts and Treisman 1998; Müller et al. 2020)
OBSCN (Ford Speelman et al. 2009)
PLEKHG5 (De Toledo et al. 2001; Müller et al. 2020)
PLEKHG6 (Müller et al. 2020)
PLEKHG7 (Müller et al. 2020)
RASGRF1 (Müller et al. 2020)
SOS1 (Nimnual et al. 1998; Müller et al. 2020)
SOS2 (Nimnual et al. 1998; Müller et al. 2020)
SWAP70 (Bagci et al. 2020: no binding to inactive CDC42)
TIAM2 (Müller et al. 2020)
VAV1 (Aghazadeh et al. 2000; Müller et al. 2020)
Where:
  CDC42:GDP = complex of GDP, CDC42
  CDC42-GTP = complex of GTP, CDC42
  CDC42 GEFs = any of ARHGEF4, ARHGEF9, ARHGEF15, DNMBP, FGD1, FGD2, FGD3, FGD4, MCF2, MCF2L, PLEKHG1, PLEKHG3, PLEKHG4, PLEKHG4B, SPATA13, ABR, ARHGEF5, ARHGEF6, ARHGEF10, ARHGEF11, ARHGEF12, ARHGEF16, ARHGEF19, ARHGEF25, ARHGEF26, Bcr, DEF6, DOCK6, DOCK7, DOCK8, DOCK9, DOCK10, DOCK11, Ect2, FARP1, GNA13, ITSN1, NGEF, PLEKHG2, PREX1, PREX2, RasGRF2, Tiam1, TRIO, VAV2, VAV3
Evidence (PubMed): 15728722, 7721814, 21685891, 17196961, 26887924, 16968698, 12071859, 27555588, 15157669, 32203420, 12351724, 11058585, 21542010, 17599059, 23255595, 27145964, 10579713, 11884391, 10523675, 15485661, 18653540, 7753201, 7479768, 22461490, 18835169, 10526156, 16896804, 28196833, 25862245, 30853411, 22571869, 9659915, 21989057, 14506234, 12432077, 28860633, 8643598, 18838382, 11373293, 12096337, 11912491, 23718289, 15107133, 18056264, 27798618, 27096001, 25795300, 20679435, 23572525, 19934221, 15133129, 15850391, 19605563, 18363964, 15601624, 8810315, 21454492, 9438849, 10559246, 11007481, 31871319, 28028151, 17145773, 18426980, 12172552, 11704860, 21613211, 22004470, 18045877, 14512443, 11584276, 24996924, 10523665, 15023524, 10464238, 9670022, 15897194, 17702745, 11606631, 15304341, 11085924, 17214551, 23406282, 16112081, 8994827, 12221096, 12547822, 26129894
Leads to: step 4, step 2, step 6

2. CDC42 translocates to the endoplasmic reticulum membrane
Reaction: CDC42-GTP [plasma membrane] -> CDC42:GTP [endoplasmic reticulum membrane]
CDC42 mainly localizes to the plasma membrane but it can also be found on endomembranes, such as endoplasmic reticulum membrane (Michaelson et al. 2001). The trafficking mechanism is not known.
Where:
  CDC42:GTP = complex of GTP, CDC42
Evidence (PubMed): 11149925
Leads to: step 3

3. CDC42 binds effectors at the ER membrane
Reaction: CDC42 endoplasmic reticulum effectors + CDC42:GTP -> CDC42:GTP:CDC42 endoplasmic reticulum effectors
Location: endoplasmic reticulum membrane
Activated GTP-bound CDC42 binds to kinectin (KTN1) at the endoplasmic reticulum membrane (Hotta et al. 1996).
Active CDC42 also binds the following candidate effectors at the endoplasmic reticulum membrane identified in the screen by Bagci et al. 2020:
LBR (Bagci et al. 2020)
YKT6 (Bagci et al. 2020)
Where:
  CDC42 endoplasmic reticulum effectors = any of KTN1 dimer, LBR, PalmC-YKT6
  KTN1 dimer = complex of 2 KTN1
  PalmC-YKT6: with S-palmitoyl-L-cysteine at 194
  CDC42:GTP:CDC42 endoplasmic reticulum effectors = complex of CDC42 endoplasmic reticulum effectors, CDC42:GTP
Evidence (PubMed): 31871319, 8769096

4. CDC42 GAPs stimulate CDC42 GTPase activity
Reaction: CDC42-GTP [plasma membrane] + H2O [cytosol] -> Pi [cytosol] + CDC42:GDP [plasma membrane]
Catalyst: CDC42 GAPs [cytosol], GTPase activator activity
The following GTPase activating proteins (GAPs) were shown to bind CDC42 and stimulate its GTPase activity, resulting in GTP to GDP hydrolysis and conversion of the active CDC42:GTP complex into the inactive CDC42:GDP complex (the high throughput screen by Bagci et al. 2020 is cited as supporting evidence since it examined binding of GAPs to constitutively active CDC42 mutant but did not test for activation of CDC42 GTPase activity):
ARAP1 (Miura et al. 2002; Müller et al. 2020)
ARHGAP1 (Nassar et al. 1998; Amin et al. 2016; Müller et al. 2020; supported by Bagci et al. 2020)
ARHGAP20 (Müller et al. 2020)
ARHGAP22 (Mori et al. 2014; Müller et al. 2020)
ARHGAP39 (Lundström et al. 2004; Müller et al. 2020; supported by Bagci et al. 2020)
ARHGAP40 (Müller et al. 2020)
FAM13B (Müller et al. 2020)
HMHA1 (de Kreuk et al. 2013)
The following GAPs were shown to bind CDC42 and stimulate its GTPase activity in some but not all studies and are annotated as candidate CDC42 GAPs:
ABR (Chuang et al. 1995, Amin et al. 2016: CDC42 directed GAP activity; Müller et al. 2020: no CDC42 directed GAP activity; Bagci et al. 2020: no binding to active CDC42 GAP)
ARAP2 (Müller et al. 2020: CDC42-directed GAP activity; Yoon et al. 2006: no CDC42-directed GAP activity; Bagci et al. 2020: no binding to active CDC42)
ARAP3 (Krugmann et al. 2002, Müller et al. 2020: CDC42 directed GAP activity; Bagci et al. 2020: no binding to active CDC42)
ARHGAP4 (Vogt et al. 2007: CDC42-directed GAP activity; Müller et al. 2020: no CDC42-directed GAP activity)
ARHGAP5 (Burbelo et al. 1995: CDC42-directed GAP activity; Bagci et al. 2020: binding to active CDC42; Müller et al. 2020: no CDC42-directed GAP activity)
ARHGAP9 (Furukawa et al. 2001: CDC42-directed GAP activity; Müller et al. 2020: no CDC42-directed GAP activity)
ARHGAP10 (also known as Graf2) (Shibata et al. 2001: CDC42-directed GAP activity; Müller et al. 2020: no CDC42-directed GAP activity)
ARHGAP11B (Müller et al. 2020: CDC42-directed GAP activity; Florio et al. 2015: no CDC42-directed GAP activity)
ARHGAP17 (Richnau and Aspenstrom 2001, Amin et al. 2016: CDC42-directed GAP activity; Bagci et al. 2020: binding to active CDC42; Müller et al. 2020: no CDC42-directed GAP activity)
ARHGAP21 (Sousa et al. 2005: CDC42 directed GAP activity; Bagci et al. 2020: binding to active CDC42; Lazarini et al. 2013, Müller et al. 2020: no CDC42 directed GAP activity)
ARHGAP24 (Lavelin and Geiger 2005, Ohta et al. 2006: CDC42 directed GAP activity; Su et al. 2004, Müller et al. 2020: no CDC42 directed GAP activity)
ARHGAP26 (Hildebrand 1996, Sheffield et al. 1999, Amin et al. 2016: CDC42-directed GAP activity; Müller et al. 2020: no CDC42-directed GAP activity)
ARHGAP27 (Sakakibara et al. 2004: CDC42-directed GAP activity; Müller et al. 2020: no CDC42-directed GAP activity)
ARHGAP29 (Saras et al. 1997: CDC42 directed GAP activity; Müller et al. 2020: no CDC42 directed GAP activity; Bagci et al. 2020: no binding to active CDC42)
ARHGAP30 (Müller et al. 2020: CDC42-directed GAP activity; Naji et al. 2011: no CDC42-directed GAP activity)
ARHGAP31 (Tcherkezian et al. 2006, Müller et al. 2020: CDC42 directed GAP activity; Bagci et al. 2020: no binding to active CDC42)
ARHGAP32 (Nakazawa et al. 2003: CDC42-directed GAP activity; Bagci et al. 2020: binding to active CDC42; Müller et al. 2020: no CDC42-directed GAP activity)
ARHGAP33 (Chiang et al. 2003, Liu et al. 2006: CDC42-directed GAP activity; Müller et al. 2020: no CDC42-directed GAP activity)
ARHGAP35 (Zhang et al. 1997, Amin et al. 2016: CDC42 directed GAP activity; Müller et al. 2020: no CDC42 directed GAP activity; Bagci et al. 2020: no binding to active CDC42)
ARHGAP42 (Bai et al. 2013: CDC42 directed GAP activity; Bagci et al. 2020: no binding to active CDC42)
ARHGAP44 (also known as RICH2) (Raynaud et al. 2014: CDC42-directed GAP activity; Müller et al. 2020: no CDC42-directed GAP activity)
BCR (Chuang et al. 1995: CDC42 directed GAP activity; Müller et al. 2020: no CDC42 directed GAP activity; Bagci et al. 2020: no binding to active CDC42)
CHN1 (also known as ARHGAP2) (Ahmed et al. 1994: CDC42-directed GAP activity; Müller et al. 2020: no CDC42-directed GAP activity)
DEPDC1B (Bagci et al. 2020: binding to active CDC42; Wu et al. 2015, Müller et al. 2020: no CDC42 directed GAP activity)
DLC1 (Healy et al. 2008, Kim et al. 2008, Amin et al. 2016: CDC42-directed GAP activity; Müller et al. 2020: no CDC42-directed GAP activity)
GMIP (Müller et al. 2020: CDC42-directed GAP activity; Aresta et al. 2002: no CDC42-directed GAP activity)
MYO9B (Müller et al. 2020: CDC42-directed GAP activity; Post et al. 1998, Kong et al. 2015: no CDC42-directed GAP activity; Bagci et al. 2020: no binding to active CDC42)
OPHN1 (Elvers et al. 2012, Amin et al. 2016: CDC42-directed GAP activity; Bagci et al. 2020: binding to active CDC42; Müller et al. 2020: no CDC42-directed GAP activity)
PIK3R1 (Bagci et al. 2020: binding to active CDC42; Müller et al. 2020: no CDC42-directed GAP activity)
PIK3R2 (Bagci et al. 2020: binding to active CDC42; Müller et al. 2020: no CDC42-directed GAP activity)
RACGAP1 (Touré et al. 1998, Amin et al. 2016: CDC42 directed GAP activity; Müller et al. 2020: no CDC42 directed GAP activity; Bagci et al. 2020: no binding to active CDC42)
RALBP1 (Jullien Flores et al. 1995: CDC42-directed GAP activity; Müller et al. 2020: no CDC42-directed GAP activity)
SRGAP1 (Wong et al. 2001: CDC42-directed GAP activity; Müller et al. 2020: no CDC42-directed GAP activity)
SRGAP2 (Mason et al. 2011, Müller et al. 2020: CDC42 directed GAP activity; Bagci et al. 2020: no binding to active CDC42)
SRGAP3 (Endris et al. 2002: CDC42-directed GAP activity; Müller et al. 2020: no CDC42-directed GAP activity)
STARD8 (Kawai et al. 2007, Müller et al. 2020: CDC42 directed GAP activity; Amin et al. 2016: no CDC42 directed GAP activity)
STARD13 (Leung et al. 2005, Ching et al. 2003: CDC42 directed GAP activity; Amin et al. 2016, Müller et al. 2020: no CDC42 directed GAP activity)
SYDE1 (Amado Azevedo et al. 2017: CDC42-directed GAP activity; Bagci et al. 2020: binding to active CDC42; Müller et al. 2020: no CDC42-directed GAP activity)
TAGAP (Bauer et al. 2005: CDC42-directed GAP activity; Müller et al. 2020: no CDC42-directed GAP activity)
The following GAPs do not act on CDC42 or were shown in the high throughput screen by Bagci et al. 2020 to not bind to constitutively active CDC42 mutant:
ARHGAP6 (Prakash et al. 2000; Müller et al. 2020)
ARHGAP8 (Lua and Low 2004; Müller et al. 2020)
ARHGAP11A (Lawson et al. 2016; Müller et al. 2020)
ARHGAP12 (Bagci et al. 2020; Müller et al. 2020)
ARHGAP15 (Seoh et al. 2003; Müller et al. 2020)
ARHGAP18 (Maeda et al. 2011; Müller et al. 2020)
ARHGAP19 (David et al. 2014; Müller et al. 2020)
ARHGAP23 (Müller et al. 2020)
ARHGAP25 (Csépányi Kömi et al. 2012; Müller et al. 2020)
ARHGAP28 (Yeung et al. 2014; Müller et al. 2020)
ARHGAP36 (Rack et al. 2014; Müller et al. 2020; ARHGAP36 was shown by Jelen et al. 2009 to lack motifs needed for the GAP activity and likely does not act like a GAP)
ARHGAP45 (Müller et al. 2020)
CHN2 (Caloca et al. 2003; Müller et al. 2020)
DEPDC1 (Müller et al. 2020)
FAM13A (Müller et al. 2020)
INPP5B (Müller et al. 2020)
MYO9A (Müller et al. 2020; Bagci et al. 2020)
OCRL (Erdmann et al. 2007; Lichter Konecki et al. 2006; Müller et al. 2020; Bagci et al. 2020)
SH3BP1 (Müller et al. 2020)
SYDE2 (Müller et al. 2020)
Where:
  CDC42 GAPs = any of ARAP1, ARHGAP1, ARHGAP20, ARHGAP22, ARHGAP39, ARHGAP40, FAM13B, HMHA1 (ARHGAP45), ABR, ARAP2, ARAP3, ARHGAP4, ARHGAP5, ARHGAP9, ARHGAP10, ARHGAP11B, ARHGAP17, ARHGAP21, ARHGAP24, ARHGAP26, ARHGAP27, ARHGAP29, ARHGAP30, ARHGAP31, ARHGAP32, ARHGAP33, ARHGAP35, ARHGAP42, ARHGAP44, Bcr, CHN1, Depdc1B, DLC1, Gmip, MYO9B, OPHN1, PIK3R1, PIK3R2, RACGAP1, RALBP1, SRGAP1, SrGAP2, SRGAP3, STARD8, STARD13, SYDE1, TAGAP
Evidence (PubMed): 24335996, 17976533, 21565175, 32203420, 25704760, 26529257, 12877655, 12650940, 12773384, 18929667, 16184169, 16777452, 15611138, 15342493, 27481945, 11804590, 11431473, 7479768, 9305890, 25211221, 7673236, 18786931, 21148482, 16862148, 16217026, 28860633, 11672528, 8537347, 24352656, 22096251, 16116428, 10232922, 25024229, 21865595, 16777849, 9497316, 12531887, 16519628, 9268338, 11432776, 11804589, 27216196, 17804252, 22298643, 31871319, 12093360, 24933155, 15302923, 17765681, 8649427, 23200924, 15064355, 12195014, 9846874, 10699171, 12857875, 15147912, 8021274, 24259668, 17932950, 17077126, 11396949, 24086303, 9490638, 25721503

5. CDC42 GDIs block activation of CDC42
Reaction: CDC42 GDIs [cytosol] + CDC42:GDP [plasma membrane] -> CDC42:GDP:CDC42 GDIs [cytosol]
The following GDP dissociation inhibitors (GDIs) bind to CDC42 and inhibit its activation:
ARHGDIA (Gupta et al. 2013; Murphy et al. 2001)
ARHGDIG (Adra et al. 1997)
ARHGDIB (Adra et al. 1993)
CAV1 (Nevins and Thurmond 2006)
Where:
  CDC42 GDIs = any of ARHGDIA, ARHGDIG, ARHGDIB, CAV1
  CDC42:GDP:CDC42 GDIs = complex of CDC42:GDP, CDC42 GDIs
Evidence (PubMed): 9113980, 11306516, 7512369, 16714282, 23434736

6. CDC42 binds effectors at the plasma membrane
Reaction: CDC42-GTP [plasma membrane] + CDC42 effectors [cytosol] -> CDC42:GTP:CDC42 effectors [plasma membrane]
In its GTP bound active form, plasma membrane associated CDC42 binds to the following effectors:
BAIAP2 (Krugmann et al. 2001; Kast et al. 2014)
CDC42BPA (also known as MRCK alpha or MRCKA) (Leung et al. 1998; Schwarz et al. 2012; Bagci et al. 2020)
CDC42BPB (also known as MRCK beta or MRCKB) (Zihni et al. 2017; Bagci et al. 2020)
CDC42EP1 (also known as Borg5) (Joberty et al. 1999; Bagci et al. 2020)
CDC42EP2 (also known as Borg1) (Joberty et al. 1999; Bagci et al. 2020)
CDC42EP3 (also known as Borg2) (Joberty et al. 1999)
CDC42EP4 (also known as Borg4) (Joberty et al. 1999; Bagci et al. 2020)
CDC42EP5 (also known as Borg3) (Joberty et al. 1999)
FMNL1 (Kuhn et al. 2015)
FMNL2 (Block et al. 2012; Kuhn et al. 2015)
FMNL3 (Richards et al. 2015)
FNBP1 (also known as FBP17) (Chan Wah Hak et al. 2018; Bagci et al. 2020)
FNBP1L (also known as Toca-1) (Ho et al. 2004; Bagci et al. 2020)
IQGAP1 (Hart et al. 1996; Kuroda et al. 1996; Swart Mataraza et al. 2002)
IQGAP2 (Brill et al. 1996)
MAP3K11 (Leung and Lassam 1998)
PAK1 (Parrini et al. 2002; Bagci et al. 2020)
PAK2 (Wu and Wang 2003; Bagci et al. 2020)
PAK3 (Rousseau et al. 2003)
PAK5 (Dan et al. 2002; Ching et al. 2003, Wu and Frost 2006)
PAK6 (Lee et al. 2002, Morse et al. 2016)
PAK7 (Amado Azevedo et al. 2017)
PARD6A (Qiu et al. 2000)
PLD1 (Hammond et al. 1997)
WASP complex, through interaction with WASP complex components WASL (Kim et al. 2000; Bagci et al. 2020), WAS (WASP) (Aspenstrom et al. 1996), WIPF1 (also known as WIP) (Ramesh et al. 1997), WIPF2 (Bagci et al. 2020) and WIPF3 (Bagci et al. 2020)
The following putative CDC42 effectors are annotated as candidates either because of the opposing findings reported by different studies or because they have only been reported in the high throughput screen by Bagci et al. 2020 as proteins that bind to constitutively active CDC42 mutant:
ARFGAP2 (Bagci et al. 2020)
ARFGAP3 (Bagci et al. 2020)
ARHGAP1 (Bagci et al. 2020)
ARHGEF7 (Bagci et al. 2020)
CAV1 (Bagci et al. 2020)
CDC42SE2 (Bagci et al. 2020)
CPNE8 (Bagci et al. 2020)
DAAM1 (Aspenstrom et al. 2006: binding to active CDC42; Higashi et al. 2008: no binding to active CDC42)
DEPDC1B (Bagci et al. 2020)
DIAPH3 (Bagci et al. 2020)
GIT1 (Bagci et al. 2020)
GIT2 (Bagci et al. 2020)
GOLGA8R (Bagci et al. 2020)
IQGAP3 (Wang et al. 2007: binding to active CDC42; Bagci et al. 2020: no binding to active CDC42)
JUP (Bagci et al. 2020)
KCTD3 (Bagci et al. 2020)
LAMTOR1 (Bagci et al. 2020)
PAK4 (Bagci et al. 2020)
RAB7A (Bagci et al. 2020)
SCRIB (Bagci et al. 2020)
SH3PXD2A (Bagci et al. 2020)
SHKBP1 (Bagci et al. 2020)
SNAP23 (Bagci et al. 2020)
STEAP3 (Bagci et al. 2020)
STOM (Bagci et al. 2020)
TFRC (Bagci et al. 2020)
TMPO (Bagci et al. 2020)
VAMP3 (Bagci et al. 2020)
VANGL1 (Bagci et al. 2020)
WDR81 (Bagci et al. 2020)
WDR91 (Bagci et al. 2020)
CDC42 does not bind the following RHO GTPase effectors:
ARL13B (Bagci et al. 2020)
DIAPH1 (Higashi et al. 2008)
GFOD1 (Bagci et al. 2020)
GJA1 (Bagci et al. 2020)
KIAA0355 (Bagci et al. 2020)
MPP7 (Bagci et al. 2020)
NIPSNAP2 (Bagci et al. 2020)
PLEKHG3 (Bagci et al. 2020)
ROCK1 (Leung et al. 1996)
ROCK2 (Leung et al. 1996)
RTKN (Reid et al. 1996)
SLC1A5 (Bagci et al. 2020)
SLC4A7 (Bagci et al. 2020)
SLK (Yamada et al. 2000)
WASF1 (Miki et al. 1998) – component of the WAVE1 complex
WWP2 (Bagci et al. 2020)
Where:
  CDC42 effectors = any of BAIAP2, CDC42BPA, CDC42BPB, CDC42EP1, CDC42EP2, CDC42EP3, CDC42EP4, CDC42EP5, FMNL1 dimer, FMNL2 dimer, FMNL3 dimer, FNBP1 dimer, FNBP1L dimer, 2xIQGAP1, 2xIQGAP2, MAP3K11, PAK1 dimer, PAK2 dimer, PAK3 dimer, PAK5, PAK6, PAK7 (PAK5), PARD6A, PLD1, WIP:WASP complex, ARFGAP2, ARFGAP3, ARHGAP1, ARHGEF7, CAV1, CDC42SE2, CPNE8, Daam1, Depdc1B, DIAPH3 dimer, GIT1, GIT2, GOLGA8R, 2xIQGAP3, JUP, KCTD3, LAMTOR1, PAK4, RAB7A(1-207), SCRIB, SH3PXD2A, SHKBP1, SNAP23, STEAP3, STOM, TFRC(1-760), TMPO, VAMP3, VANGL1, WDR81, WDR91
  FMNL1 dimer = complex of 2 FMNL1
  FMNL2 dimer = complex of 2 FMNL2
  FMNL3 dimer = complex of 2 FMNL3
  FNBP1 dimer = complex of 2 FNBP1
  FNBP1L dimer = complex of 2 FNBP1L
  2xIQGAP1 = complex of 2 IQGAP1
  2xIQGAP2 = complex of 2 IQGAP2
  PAK1 dimer = complex of 2 PAK1
  PAK2 dimer = complex of 2 PAK2
  PAK3 dimer = complex of 2 PAK3
  WIP:WASP complex = complex of WASP/N-WASP, WIP family proteins
  WASP/N-WASP = any of WAS, WASL
  WIP family proteins = any of WIPF1, WIPF2, WIPF3
  DIAPH3 dimer = complex of 2 DIAPH3
  2xIQGAP3 = complex of 2 IQGAP3
  CDC42:GTP:CDC42 effectors = complex of CDC42-GTP, CDC42 effectors
Evidence (PubMed): 8805223, 15260990, 11756552, 17244649, 8662891, 28825699, 8798539, 10490598, 24584464, 31871319, 10699464, 25963737, 8670801, 12860998, 10724160, 17064668, 30061681, 22970203, 9013646, 12464619, 11804587, 11696321, 11773441, 8816443, 11948177, 9843499, 26598554, 26299518, 22608513, 28860633, 18218625, 12907671, 16630611, 9405671, 9829970, 10873802, 8756646

Members (155): ABR, ARAP1, ARAP2, ARAP3, ARFGAP2, ARFGAP3, ARHGAP1, ARHGAP10, ARHGAP11B, ARHGAP17, ARHGAP20, ARHGAP21, ARHGAP22, ARHGAP24, ARHGAP26, ARHGAP27, ARHGAP29, ARHGAP30, ARHGAP31, ARHGAP32, ARHGAP33, ARHGAP35, ARHGAP39, ARHGAP4, ARHGAP40, ARHGAP42, ARHGAP44, ARHGAP45, ARHGAP5, ARHGAP9, ARHGDIA, ARHGDIB, ARHGDIG, ARHGEF10, ARHGEF11, ARHGEF12, ARHGEF15, ARHGEF16, ARHGEF19, ARHGEF25, ARHGEF26, ARHGEF4, ARHGEF5, ARHGEF6, ARHGEF7, ARHGEF9, BAIAP2, BCR, CAV1, CDC42, CDC42BPA, CDC42BPB, CDC42EP1, CDC42EP2, CDC42EP3, CDC42EP4, CDC42EP5, CDC42SE2, CHN1, CPNE8, DAAM1, DEF6, DEPDC1B, DIAPH3, DLC1, DNMBP, DOCK10, DOCK11, DOCK6, DOCK7, DOCK8, DOCK9, ECT2, FAM13B, FARP1, FGD1, FGD2, FGD3, FGD4, FMNL1, FMNL2, FMNL3, FNBP1, FNBP1L, GIT1, GIT2, GMIP, GNA13, GOLGA8R, IQGAP1, IQGAP2, IQGAP3, ITSN1, JUP, KCTD3, KTN1, LAMTOR1, LBR, MAP3K11, MCF2, MCF2L, MYO9B, NGEF, OPHN1, PAK1, PAK2, PAK3, PAK4, PAK5, PAK6, PARD6A, PIK3R1, PIK3R2, PLD1, PLEKHG1, PLEKHG2, PLEKHG3, PLEKHG4, PLEKHG4B, PREX1, PREX2, RAB7A, RACGAP1, RALBP1, RASGRF2, SCRIB, SH3PXD2A, SHKBP1, SNAP23, SPATA13, SRGAP1, SRGAP2, SRGAP3, STARD13, STARD8, STEAP3, STOM, SYDE1, TAGAP, TFRC, TIAM1, TMPO, TRIO, VAMP3, VANGL1, VAV2, VAV3, WAS, WASL, WDR81, WDR91, WIPF1, WIPF2, WIPF3, YKT6